Organism: Homo sapiens
Source: Surfaceome, subclasses

Members (2):
SLC45A2, SLC45A4

Category: MFS;SLC;SLC45